AGGF1: innate immunity interactions
Curated in InnateDB. Organism: Homo sapiens.

- ZC4H2 interacts with AGGF1 (physical association). anti tag coimmunoprecipitation, epithelial cell, embryonic kidney cell line, PMID 26186194